Molecular Basis of Pulmonary Alveolar Proteinosis
The Molecular Basis of Pulmonary Alveolar Proteinosis. Brenna Carey, et al. Clin Immunol. ;135(2):223-235. PMC2866141, F4

GM-CSF initially binds to the low-affinity GM-CSF receptor α chain (α), followed by association with the affinity-enhancing β chain (β) and constitutively associated Janus kinase 2 (JAK 2) resulting in assembly of a dodecameric structure signaling complex.At low concentrations of GM-CSF (<300 pg/ml), as are normally present in normal healthy tissues, signaling occurs through Ser585 of the β chain and results in myeloid cell survival and GM-CSF stimulated expression of some GM-CSF-dependent TLR-4 signaling pathway components, CD14, RP105, and IRAK-M (dotted lines); other components are not affected by GM-CSF. Both GM-CSF-dependent and GM-CSF-independent components are required for normal responses to LPS. At high concentrations of GM-CSF (>300 pg/ml), signaling via Ser585 is extinguished and signaling occurs exclusively via residue Tyr577, activating STAT5 signaling, which enhances NFκB activity and the LPS response. Adapted from reference [].

Candidate Homo sapiens genes, from OCR of the figure and alias matching: CD14, TIRAP, MAL, JAK2, MYD88, IRAK1, TRAF6, TOLLIP
